EC 3.2.1.126: coniferin beta-glucosidase (BRENDA)
Reaction: coniferin + H2O = D-glucose + coniferol
Class: Hydrolases > Glycosylases > Glycosidases, i.e. enzymes that hydrolyse O- and S-glycosyl compounds
Synonyms: glucosidase, coniferin beta-, coniferin-hydrolyzing beta-glucosidase, beta-glucosidase, Cbg1, BGLU45, BGLU46, Os4BGlu14, PtrBGL6, Os4BGlu16, Os4BGlu18
KEGG pathways: Biosynthesis of secondary metabolites; Phenylpropanoid biosynthesis
MetaCyc pathways: coniferin metabolism; firefly bioluminescence

Protein in Agrobacterium tumefaciens: studied in [Watt 1998]
Reaction and mechanism in Agrobacterium tumefaciens: coniferin + H2O = D-glucose + coniferol (mechanism) [Watt 1998]
Natural substrates and products in Agrobacterium tumefaciens: coniferin + H2O -> D-glucose + coniferol (natural substrate) [Watt 1998]
Substrates and products in Agrobacterium tumefaciens: arbutin + H2O -> ? [Watt 1998]; coniferin + H2O -> D-glucose + coniferol (20000fold preference for the natural substrate coniferin over cellobiose) [Watt 1998]; enzyme has a high transglycosylation activity in the presence of alcohols, transglycosylation mechanism [Watt 1998]; o-nitrophenyl beta-D-glucopyranoside + H2O -> beta-D-glucose + o-nitrophenol [Watt 1998]; p-nitrophenyl alpha-L-arabinofuranoside + H2O -> p-nitrophenol + alpha-L-arabinofuranose (with moderate efficiency) [Watt 1998]; p-nitrophenyl beta-cellobioside + H2O -> ? (releases only terminal glucose from the substrate) [Watt 1998]; p-nitrophenyl beta-D-fucopyranoside + H2O -> beta-D-fucose + p-nitrophenol (with moderate efficiency) [Watt 1998]; p-nitrophenyl beta-D-galactopyranoside + H2O -> beta-D-galactose + p-nitrophenol (with low efficiency) [Watt 1998]; p-nitrophenyl beta-D-glucopyranoside + H2O -> beta-D-glucose + p-nitrophenol [Watt 1998]; p-nitrophenyl beta-D-xylopyranoside + H2O -> beta-D-xylose + p-nitrophenol (73% of the efficiency with p-nitrophenyl beta-D-glucopyranoside) [Watt 1998]; salicin + H2O -> ? [Watt 1998]
Activators (+) in Agrobacterium tumefaciens: 1-butanol (20 mM, activates due to transglycosylation activity with over 80% of p-nitrophenyl beta-D-glucopyranoside being converted to 1-butyl beta-D-glucopyranoside in the presence of Cbg1 and 100 mM 1-butanol) [Watt 1998]; 1-Heptanol (20 mM, activates) [Watt 1998]; 1-Hexanol (20 mM, activates) [Watt 1998]; 1-Octanol (20 mM, activates) [Watt 1998]; 1-Pentanol (20 mM, activates) [Watt 1998]; 1-propanol (20 mM, activates, highest rate of consumption of p-nitrophenyl beta-D-glucopyranoside in the presence of 0.6 M 1-propanol) [Watt 1998]
Inhibitors (-) in Agrobacterium tumefaciens: D-glucose (competitive inhibitor, p-nitrophenyl beta-D-glucopyranoside as substrate) [Watt 1998]; deoxynojirimycin (strong, competitive inhibitor, p-nitrophenyl beta-D-glucopyranoside as substrate) [Watt 1998]; glucuronolactone (strong, competitive inhibitor, p-nitrophenyl beta-D-glucopyranoside as substrate) [Watt 1998]; isopropyl 1-thio-beta-D-glucopyranoside (competitive inhibitor, p-nitrophenyl beta-D-glucopyranoside as substrate) [Watt 1998]; not inhibited by 24 mM xylose [Watt 1998]
Ki in Agrobacterium tumefaciens: 0.00078 mM for deoxynojirimycin (pH 6.5, 30°C) [Watt 1998]; 0.0039 mM for glucuronolactone (pH 6.5, 30°C) [Watt 1998]; 2.9 mM for D-glucose (pH 6.5, 30°C) [Watt 1998]; 5.6 mM for isopropyl 1-thio-beta-D-glucopyranoside (pH 6.5, 30°C) [Watt 1998]
KM in Agrobacterium tumefaciens: 0.005 mM for p-nitrophenyl beta-D-xylopyranoside (pH 6.5, 30°C) [Watt 1998]; 0.012 mM for p-nitrophenyl beta-D-glucopyranoside (pH 6.5, 30°C) [Watt 1998]; 0.021 mM for arbutin (pH 6.5, 30°C) [Watt 1998]; 0.023 mM for coniferin (pH 6.5, 30°C) [Watt 1998]; 0.045 mM for Salicin (pH 6.5, 30°C) [Watt 1998]; 0.06 mM for o-nitrophenyl beta-D-glucopyranoside (pH 6.5, 30°C) [Watt 1998]; 0.08 mM for p-nitrophenyl beta-D-fucopyranoside (pH 6.5, 30°C) [Watt 1998]; 0.27 mM for p-nitrophenyl alpha-L-arabinofuranoside (pH 6.5, 30°C) [Watt 1998]; 4 mM for p-nitrophenyl beta-D-galactopyranoside (pH 6.5, 30°C) [Watt 1998]
kcat in Agrobacterium tumefaciens: 3.15 s-1 for Salicin (pH 6.5, 30°C) [Watt 1998]; 3.2 s-1 for p-nitrophenyl beta-D-glucopyranoside (pH 6.5, 30°C) [Watt 1998]; 22.1 s-1 for p-nitrophenyl beta-D-fucopyranoside (pH 6.5, 30°C) [Watt 1998]; 28.9 s-1 for p-nitrophenyl beta-D-xylopyranoside (pH 6.5, 30°C) [Watt 1998]; 46.6 s-1 for p-nitrophenyl beta-D-galactopyranoside (pH 6.5, 30°C) [Watt 1998]; 86.7 s-1 for Salicin (pH 6.5, 30°C) [Watt 1998]; 95.4 s-1 for p-nitrophenyl beta-D-glucopyranoside (pH 6.5, 30°C) [Watt 1998]; 106 s-1 for coniferin (pH 6.5, 30°C) [Watt 1998]; 118 s-1 for p-nitrophenyl alpha-L-arabinofuranoside (pH 6.5, 30°C) [Watt 1998]; 155 s-1 for o-nitrophenyl beta-D-glucopyranoside (pH 6.5, 30°C) [Watt 1998]
Specific activity in Agrobacterium tumefaciens: 39-41 µmol/min/mg (pH 6.5, 30°C) [Watt 1998]
Subunits in Agrobacterium tumefaciens: x * 98000, about, SDS-PAGE, x * 88289, sequence calculation [Watt 1998]
Molecular weight in Agrobacterium tumefaciens: 88289 Da (x * 98000, about, SDS-PAGE, x * 88289, sequence calculation) [Watt 1998]; 98000 Da (x * 98000, about, SDS-PAGE, x * 88289, sequence calculation) [Watt 1998]
pH optimum in Agrobacterium tumefaciens: 6.5 (assay at) [Watt 1998]
Temperature optimum in Agrobacterium tumefaciens: 30 °C (assay at) [Watt 1998]
pI in Agrobacterium tumefaciens: 4.5 (isoelectric focusing, pH gradient 4-7) [Watt 1998]
Cloning in Agrobacterium tumefaciens: expression in Escherichia coli [Watt 1998]
Purification in Agrobacterium tumefaciens: recombinant Cbg1 [Watt 1998]
Names used in Agrobacterium tumefaciens: Cbg1 [Watt 1998]

Protein in Picea abies: spruce [Marcinowski 1978]
Natural substrates and products in Picea abies: coniferin + H2O -> ? (plant cell wall enzyme, involved in lignin biosynthesis) [Marcinowski 1978]
Substrates and products in Picea abies: 2-nitrophenyl beta-D-galactoside + H2O -> 2-nitrophenol + D-galactose (reaction at 16% (isozyme I) or 13% (isozyme II) the rate of 2-nitrophenyl beta-D-glucoside hydrolysis) [Marcinowski 1978]; 2-nitrophenyl beta-D-glucoside + H2O -> 2-nitrophenol + D-glucose (best substrate) [Marcinowski 1978]; 2-nitrophenyl beta-D-xyloside + H2O -> 2-nitrophenol + D-xylose (poor substrate) [Marcinowski 1978]; 4-coumaryl beta-D-glucoside + H2O -> coumaric acid + D-glucose (reaction at 25% (isozyme II) or 4% (isozyme I) the rate of 2-nitrophenyl beta-D-glucoside hydrolysis) [Marcinowski 1978]; 4-methylumbelliferyl beta-D-glucoside + H2O -> 4-methylumbelliferone + D-glucose (reaction at 79% (isozyme II) or 51% (isozyme I) the rate of 2-nitrophenyl beta-D-glucoside hydrolysis) [Marcinowski 1978]; 4-nitrophenyl beta-D-galactoside + H2O -> 4-nitrophenol + D-galactose (poor substrate, not) [Marcinowski 1978]; 4-nitrophenyl beta-D-glucoside + H2O -> 4-nitrophenol + D-glucose (reaction at 56% (isozyme II) or 8% (isozyme I) the rate of 2-nitrophenyl beta-D-glucoside hydrolysis) [Marcinowski 1978]; coniferin + H2O -> coniferol + D-glucose (reaction at 52% (isozyme I) or 38% (isozyme II) the rate of 2-nitrophenyl beta-D-glucoside hydrolysis) [Marcinowski 1978]; feruloyl glucoside + H2O -> ferulic acid + glucose (poor substrate) [Marcinowski 1978]; picein + H2O -> ? (reaction at 50% (isozyme II) or 12% (isozyme I) the rate of 2-nitrophenyl beta-D-glucoside hydrolysis) [Marcinowski 1978]; salicin + H2O -> ? (reaction at 25% (isozyme II) or 2% (isozyme I) the rate of 2-nitrophenyl beta-D-glucoside hydrolysis) [Marcinowski 1978]; syringin + H2O -> D-glucose + sinapyl alcohol (reaction at about 30% the rate of 2-nitrophenyl beta-D-glucoside hydrolysis) [Marcinowski 1978]
KM in Picea abies: 0.38 mM for coniferin (roots) [Marcinowski 1978]; 0.6 mM for Picein (2-nitrophenyl beta-D-glucoside, 2-nitrophenyl beta-D-galactoside, hypocotyls) [Marcinowski 1978]; 0.7 mM for 4-nitrophenyl beta-D-glucoside (hypocotyls) [Marcinowski 1978]; 1 mM for 4-methylumbelliferyl beta-D-glucoside (hypocotyls) [Marcinowski 1978]; 1.3 mM for coniferin (hypocotyls) [Marcinowski 1978]; 1.8 mM for syringin (hypocotyls) [Marcinowski 1978]; 6.3 mM for Picein (hypocotyls) [Marcinowski 1978]
Specific activity in Picea abies: 4.5 µmol/min/mg (hypocotyls) [Marcinowski 1978]
Localisation in Picea abies: cell wall [Marcinowski 1978]
Source tissue in Picea abies: hypocotyl [Marcinowski 1978]; root [Marcinowski 1978]; seedling (tissue distribution) [Marcinowski 1978]
Subunits in Picea abies: monomer (1 * 57000, Picea abies, SDS-PAGE) [Marcinowski 1978]
Molecular weight in Picea abies: 57000 Da (1 * 57000, Picea abies, SDS-PAGE) [Marcinowski 1978]; 58570 Da (Picea abies, sedimentation equilibrium method) [Marcinowski 1978]
pH optimum in Picea abies: pI: 10 (isozyme I), pI: 10.3 (isozyme II) [Marcinowski 1978]; 4.5-5.5 (hypocotyls) [Marcinowski 1978]
pH range in Picea abies: 3.5-6.5 (about half-maximal activity at pH 3.5 and 6.5, hypocotyls) [Marcinowski 1978]
Temperature optimum in Picea abies: 30 °C (assay at) [Marcinowski 1978]; 40-45 °C [Marcinowski 1978]
Storage in Picea abies: -20°C, crude cell wall preparation, frozen with liquid nitrogen, at least 3 months [Marcinowski 1978]; 4°C, in 0.025 M McIlvaine buffer, pH 5, 0.1 M NaCl, 0.02% NaN3, less than 10% loss of activity within 15 days [Marcinowski 1978]
Purification in Picea abies: hypocotyls [Marcinowski 1978]

Protein in Cicer arietinum: chickpea [Hösel 1978]
Substrates and products in Cicer arietinum: 2-nitrophenyl beta-D-galactoside + H2O -> 2-nitrophenol + D-galactose [Hösel 1978]; 2-nitrophenyl beta-D-glucoside + H2O -> 2-nitrophenol + D-glucose [Hösel 1978]; 4-methylumbelliferyl beta-D-glucosaminide + H2O -> 4-methylumbelliferone + D-glucosamine (poor substrate) [Hösel 1978]; 4-methylumbelliferyl beta-D-glucoside + H2O -> 4-methylumbelliferone + D-glucose [Hösel 1978]; 4-nitrophenyl beta-D-galactoside + H2O -> 4-nitrophenol + D-galactose [Hösel 1978]; 4-nitrophenyl beta-D-glucoside + H2O -> 4-nitrophenol + D-glucose [Hösel 1978]; coniferin + H2O -> coniferol + D-glucose [Hösel 1978]; ferulic acid p-beta-glucoside + H2O -> ferulic acid + D-glucose [Hösel 1978]; formononetin 7-beta-glucoside + H2O -> ? [Hösel 1978]; very poor substrates are arbutin or indican, no substrates are alpha-glucosides, 4-methylumbelliferyl beta-cellobioside, 4-methylumbelliferyl beta-glucuronide, quercetin 3-rhamnosyl glucoside, quercetin 3-rhamnoside or cellobiose [Hösel 1978]; picein + H2O -> ? [Hösel 1978]; salicin + H2O -> ? (poor substrate) [Hösel 1978]; syringin + H2O -> D-glucose + sinapyl alcohol (poor substrate) [Hösel 1978]
KM in Cicer arietinum: 0.3 mM for formononetin 7-beta-glucoside (2-nitrophenyl beta-glucoside) [Hösel 1978]; 0.4 mM for 4-methylumbelliferyl beta-D-glucoside (ferulic acid p-beta-glucoside, 4-nitrophenyl beta-D-glucoside) [Hösel 1978]; 0.6 mM for Picein [Hösel 1978]; 0.8 mM for coniferin [Hösel 1978]; 0.9 mM for 4-Methylumbelliferyl beta-D-glucosaminide [Hösel 1978]; 3 mM for 2-nitrophenyl beta-D-galactoside [Hösel 1978]; 5 mM for syringin (4-nitrophenyl beta-D-glucoside) [Hösel 1978]
Specific activity in Cicer arietinum: 2.7 µmol/min/mg [Hösel 1978]
Localisation in Cicer arietinum: cell wall [Hösel 1978]
Source tissue in Cicer arietinum: cell suspension culture [Hösel 1978]
Subunits in Cicer arietinum: dimer (1 * 43000 + 1 * 63000, Cicer arietinum, SDS-PAGE) [Hösel 1978]
Molecular weight in Cicer arietinum: 43000 Da (1 * 43000 + 1 * 63000, Cicer arietinum, SDS-PAGE) [Hösel 1978]; 63000 Da (1 * 43000 + 1 * 63000, Cicer arietinum, SDS-PAGE) [Hösel 1978]; 110000 Da (Cicer arietinum, gel filtration) [Hösel 1978]
pH optimum in Cicer arietinum: 5 [Hösel 1978]
pH range in Cicer arietinum: 4-7.5 (about 20% of maximal activity at pH 4 and 7.5) [Hösel 1978]
Temperature optimum in Cicer arietinum: 30 °C (assay at) [Hösel 1978]
Stability in Cicer arietinum: 0.5 M NaCl stabilizes, removal inactivates [Hösel 1978]
Storage in Cicer arietinum: 4°C, in the presence of 0.5 M NaCl, several months [Hösel 1978]
Purification in Cicer arietinum: to near homogeneity [Hösel 1978]

Protein in Oryza sativa Japonica Group: BGLU14 (Q7XPY7), BGLU18 (Q7XSK0), BGLU16 (Q7XSK2) [Baiya 2018]; BGLU18 (Q7XSK0) (EC 3.2.1.21) [Baiya 2021]
Natural substrates and products in Oryza sativa Japonica Group: 4-coumaryl alcohol glucoside + H2O -> D-glucose + 4-coumaryl alcohol [Baiya 2021]; coniferin + H2O -> D-glucose + coniferyl alcohol [Baiya 2021]; rice Os4BGlu18 beta-glucosidase catalyzes hydrolysis of the monolignol glucosides, coniferin, syringin, and 4-coumaryl alcohol glucoside more efficiently than other natural substrates [Baiya 2021]; syringin + H2O -> D-glucose + sinapyl alcohol [Baiya 2021]
Substrates and products in Oryza sativa Japonica Group: 4-coumaryl beta-D-glucoside -> coumaric acid + D-glucose [Baiya 2018]; coniferin + H2O -> D-glucose + coniferol [Baiya 2018]; syringin + H2O -> D-glucose + sinapyl alcohol [Baiya 2018]
kcat/KM in Oryza sativa Japonica Group: 1.4 mM-1 s-1 for 4-coumaryl alcohol glucoside (recombinant enzyme, pH and temperature not specified in the publication) [Baiya 2021]; 24 mM-1 s-1 for syringin (recombinant enzyme, pH and temperature not specified in the publication) [Baiya 2021]; 31.9 mM-1 s-1 for coniferin (recombinant enzyme, pH and temperature not specified in the publication) [Baiya 2021]
Function in Oryza sativa Japonica Group: evolution (the enzyme belongs to the glycoside hydrolase family 1, GH1) [Baiya 2021]; the Os4BGlu18 structure exhibits the typical (beta/alpha)8 TIM barrel of glycoside hydrolase family 1 (GH1), but the four variable loops and two disulfide bonds appear significantly different from other known structures of GH1 beta-glucosidases. Molecular docking studies of the Os4BGlu18 structure with monolignol substrate ligands places the glycone in a similar position to the delta-gluconolactone in the complex structure and reveals the interactions between protein and ligands. Molecular docking, multiple sequence alignment, and homology modeling identify amino acid residues at the aglycone-binding site involved in substrate specificity for monolignol beta-glucosides. Molecular dynamics simulation. Structural basis of substrate recognition and hydrolysis by monolignol beta-glucosidases, overview [Baiya 2021]; physiological function (rice Os4BGlu18 is a monolignol beta-glucosidase which exhibits high substrate specificity for the monolignol glucosides, coniferin, syringin, and p-coumaryl alcohol glucoside) [Baiya 2021]
Localisation in Oryza sativa Japonica Group: cell wall (OsBGlu16-GFP fusion protein is localized to the cell wall, when expressed in tobacco leaf epithelial cells) [Baiya 2018]
Variants in Oryza sativa Japonica Group: Arabidopsis thaliana bglu45 mutant is rescued by expression of Os4BGlu18 displaying lower levels for all three substrates, coniferin, syringin, and 4-coumaryl alcohol glucoside, when compared with non-rescued line [Baiya 2021]
Crystal structure in Oryza sativa Japonica Group: purified recombinant free Os4BGlu18 and in complex with delta-gluconolactone, hanging drop vapor diffusion method, mixing of 3 mg/ml protein in 100 mM MES, pH 6.0, with reservoir solution containing 21% PEG 3350, 100 mM MES, pH 6.0, at 15°C, method optimization, crystals of the Os4BGlu18 are soaked in 1 mM delta-gluconolactone in cryoprotectant for 20 min before vitrification to obtain the Os4BGlu18-DG complex, X-ray diffraction structure determination and analysis at 1.7 and 2.1 A resolution, respectively, structure modelling [Baiya 2021]
Cloning in Oryza sativa Japonica Group: expression in the Arabidopsis bglu45-2 (monolignol beta-glucosidase) mutant. bglu45-2 line exhibits elevated monolignol glucoside levels, but lower amounts of coniferin, syringin, and p-coumaryl alcohol glucoside. Os4BGlu14 complements the defect [Baiya 2018]; expression in the Arabidopsis bglu45-2 (monolignol beta-glucosidase) mutant. bglu45-2 line exhibits elevated monolignol glucoside levels, but lower amounts of coniferin, syringin, and p-coumaryl alcohol glucoside. Os4BGlu16 complements the defect [Baiya 2018]; expression in the Arabidopsis bglu45-2 (monolignol beta-glucosidase) mutant. bglu45-2 line exhibits elevated monolignol glucoside levels, but lower amounts of coniferin, syringin, and p-coumaryl alcohol glucoside. Os4BGlu18 complements the defect [Baiya 2018]; gene BGLU18, recombinant expression of N-terminally thioredoxin and His6-tagged Os4BGlu18 in Escherichia coli [Baiya 2021]
Purification in Oryza sativa Japonica Group: recombinant N-terminally thioredoxin and His6-tagged Os4BGlu18 from Escherichia coli by nickel affinity chromatography, and cleavage of the tag by enterokinase, followed by dialysis and ultrafiltration [Baiya 2021]
Names used in Oryza sativa Japonica Group: Os4BGlu14 [Baiya 2018]; Os4BGlu16 [Baiya 2018]; Os4BGlu18 [Baiya 2018, Baiya 2021]; beta-glucosidase 18 [Baiya 2021]; BGLU18 [Baiya 2021]; GH1 beta-glucosidase [Baiya 2021]; monolignol beta-glucosidase [Baiya 2021]

Protein in Arabidopsis thaliana: ecotype Columbia [Escamilla-Trevino 2006]
Substrates and products in Arabidopsis thaliana: (R)-amygdalin -> ? [Escamilla-Trevino 2006]; 4-methylumbelliferyl-beta-D-glucoside -> 4-methylumbelliferol + beta-D-glucose (9% activity with BGLU46) [Escamilla-Trevino 2006]; arbutin -> benzene-1,4-diol + beta-D-glucose (6% activity with BGLU46) [Escamilla-Trevino 2006]; coniferin -> beta-D-glucose + coniferyl aldehyde (87% activity with BGLU45 and 8% activity with BGLU46) [Escamilla-Trevino 2006]; no activity with sinigrin, methyl-beta-D-glucoside, D(+)cellobiose, beta-gentiobiose, D(+)maltose, sucrose, p-nitrophenyl-1-thio-beta-D-glucopyranoside, p-nitrophenyl-alpha-D-glucopyranoside, p-nitrophenyl-N-acetyl-beta-D-glucosaminide, p-nitrophenyl-beta-D-mannopyranoside, p-nitrophenyl-beta-D-xylopyranoside, p-nitrophenyl-beta-L-fucopyranoside and p-nitrophenyl-beta-L-arabinopyranoside [Escamilla-Trevino 2006]; o-nitrophenyl-beta-D-glucopyranoside -> o-nitrophenol + beta-D-glucose (most rapidly hydrolysed by BGLU45 and BGLU46 with relative rates of 619% and 449%, respectively, of the rate of p-nitrophenyl-beta-D-glucoside degradation) [Escamilla-Trevino 2006]; p-coumaryl beta-D-glucoside -> p-coumaric acid + beta-D-glucose (6.9% activity with BGLU45 and 71% activity with BGLU46) [Escamilla-Trevino 2006]; p-nitrophenyl-beta-D-galactopyranoside -> p-nitrophenol + beta-D-galactose (0.4% activity with BGLU45 and 21% activity with BGLU46) [Escamilla-Trevino 2006]; p-nitrophenyl-beta-D-glucopyranoside -> p-nitrophenol + beta-D-glucose (100% activity with BGLU45 and BGLU46) [Escamilla-Trevino 2006]; phenyl-beta-D-glucoside -> phenol + beta-D-glucose (62% activity with BGLU46) [Escamilla-Trevino 2006]; salicin -> beta-D-glucose + salicyl alcohol (100% activity with BGLU46) [Escamilla-Trevino 2006]; syringin + H2O -> D-glucose + sinapyl alcohol (100% activity with BGLU45 and 6% activity with BGLU46) [Escamilla-Trevino 2006]
KM in Arabidopsis thaliana: 2.2 mM for p-coumaryl beta-D-glucoside (BGLU46) [Escamilla-Trevino 2006]; 5.1 mM for syringin (BGLU45) [Escamilla-Trevino 2006]; 7 mM for coniferin (BGLU45) [Escamilla-Trevino 2006]
Specific activity in Arabidopsis thaliana: 4.1 µmol/min/mg (BGLU45, crude extract) [Escamilla-Trevino 2006]; 35.9 µmol/min/mg (BGLU45, purified enzyme) [Escamilla-Trevino 2006]; 43.8 µmol/min/mg (BGLU46, crude extract) [Escamilla-Trevino 2006]; 599 µmol/min/mg (BGLU46, purified enzyme) [Escamilla-Trevino 2006]
Source tissue in Arabidopsis thaliana: BGLU45 and BGLU46 absent from rosette leaves or flowers [Escamilla-Trevino 2006]; root (BGLU46) [Escamilla-Trevino 2006]; silique (BGLU45) [Escamilla-Trevino 2006]; stem (BGLU45 and BGLU46 display increasing levels of expression from apex to base, matching the known increase in lignification) [Escamilla-Trevino 2006]
Cloning in Arabidopsis thaliana: cDNAs encoding BGLU45 and BGLU46 expressed in Pichia pastoris [Escamilla-Trevino 2006]
Purification in Arabidopsis thaliana: to apparent homogeneity by ammonium sulfate fractionation and hydrophobic interaction chromatography, BGLU45 8.8fold and BGLU46 13.7fold purified [Escamilla-Trevino 2006]
Names used in Arabidopsis thaliana: beta-glucosidase [Escamilla-Trevino 2006]; BGLU45 [Escamilla-Trevino 2006]; BGLU46 [Escamilla-Trevino 2006]

Protein in Pinus contorta: var. latifolia Engelm, 10-15 years old [Dharmawardhana 1995]
Natural substrates and products in Pinus contorta: coniferin + H2O -> D-glucose + coniferol (native substrate, may play a crucial role in stem lignification) [Dharmawardhana 1995]
Substrates and products in Pinus contorta: 2-nitrophenyl beta-D-glucoside + H2O -> 2-nitrophenol + beta-D-glucose (57% of the activity with coniferin) [Dharmawardhana 1995]; 4-methylumbelliferyl beta-D-glucoside + H2O -> 4-methylumbelliferone + beta-D-glucose (16% of the activity with coniferin) [Dharmawardhana 1995]; 4-nitrophenyl beta-D-glucoside + H2O -> 4-nitrophenol + beta-D-glucose (26% of the activity with coniferin) [Dharmawardhana 1995]; 5-[4-(beta-D-glucopyranosyloxy)-3-methoxyphenylmethylene]-2-thioxothiazolidin-4-one-3-ethanoic acid + H2O -> ? (synthetic coniferin analog, 45% of the activity with coniferin) [Dharmawardhana 1995]; coniferin + H2O -> D-glucose + coniferol (the native substrate is efficiently hydrolyzed, preferred substrates) [Dharmawardhana 1995]; not: disaccharide-containing glycoside, 4-nitrophenyl beta-cellobioside, 4-methylumbelliferyl alpha-glucoside [Dharmawardhana 1995]; syringin + H2O -> D-glucose + sinapyl alcohol (51% of the activity with coniferin) [Dharmawardhana 1995]
Inhibitors (-) in Pinus contorta: glucono-1,5-lactone [Dharmawardhana 1995]; not inhibited by bromoconduritol or conduritol B epoxide [Dharmawardhana 1995]
KM in Pinus contorta: 0.18 mM for coniferin (pH 5.5, 30°C) [Dharmawardhana 1995]; 0.29 mM for syringin (pH 5.5, 30°C) [Dharmawardhana 1995]; 1.9 mM for 4-nitrophenyl beta-D-glucoside (pH 5.5, 30°C) [Dharmawardhana 1995]; 2.3 mM for 4-methylumbelliferyl beta-D-glucoside (pH 5.5, 30°C) [Dharmawardhana 1995]
Specific activity in Pinus contorta: 6.6 µmol/min/mg (pH 5.5, 30°C) [Dharmawardhana 1995]
Source tissue in Pinus contorta: xylem (exclusive presence in the differentiating xylem) [Dharmawardhana 1995]
Post-translational modification in Pinus contorta: glycoprotein [Dharmawardhana 1995]
Subunits in Pinus contorta: dimer (2 * 28000, SDS-PAGE) [Dharmawardhana 1995]
Molecular weight in Pinus contorta: 28000 Da (2 * 28000, SDS-PAGE) [Dharmawardhana 1995]; 60000 Da (gel filtration, native PAGE) [Dharmawardhana 1995]
pH optimum in Pinus contorta: 5.4-5.9 (optimum in the range at 30°C) [Dharmawardhana 1995]
Temperature optimum in Pinus contorta: 30 °C (assay at) [Dharmawardhana 1995]
pI in Pinus contorta: 4.5 (chromatofocussing, pH gradient of 5.5 to 4) [Dharmawardhana 1995]
Purification in Pinus contorta: 2760fold [Dharmawardhana 1995]

Protein in Pinus banksiana: studied in [Leinhos 1994]
Substrates and products in Pinus banksiana: coniferin + H2O -> coniferol + D-glucose (i.e. coniferyl alcohol beta-D-glucoside, (E)-coniferin; product: i.e. trans-coniferyl alcohol) [Leinhos 1994]
Localisation in Pinus banksiana: cytosol [Leinhos 1994]; soluble [Leinhos 1994]
Source tissue in Pinus banksiana: xylem (lignifying) [Leinhos 1994]
Post-translational modification in Pinus banksiana: glycoprotein [Leinhos 1994]
Molecular weight in Pinus banksiana: 90000 Da (Pinus banksiana, 2 isozymes, MW 90000 and 110000) [Leinhos 1994]; 110000 Da (Pinus banksiana, 2 isozymes, MW 90000 and 110000) [Leinhos 1994]
pH optimum in Pinus banksiana: pI: 3.8 [Leinhos 1994]
Temperature optimum in Pinus banksiana: 30 °C (assay at) [Leinhos 1994]
Purification in Pinus banksiana: 2 isozymes [Leinhos 1994]

Protein in Populus sieboldii x Populus grandidentata: studied in [Tsuyama 2015]
Localisation in Populus sieboldii x Populus grandidentata: cell wall (the enzyme is ionically bound to cell wall in differentiating xylem of poplar) [Tsuyama 2015]
Source tissue in Populus sieboldii x Populus grandidentata: xylem [Tsuyama 2015]
Names used in Populus sieboldii x Populus grandidentata: PtrBGL6 [Tsuyama 2015]

Protein in Petroselinum crispum: parsley [H๖sel 1982]
Substrates and products in Petroselinum crispum: coniferin + H2O -> coniferol + D-glucose [H๖sel 1982]
Source tissue in Petroselinum crispum: cell suspension culture [H๖sel 1982]

Protein in Triticum aestivum: wheat [H๖sel 1982]
Substrates and products in Triticum aestivum: coniferin + H2O -> coniferol + D-glucose [H๖sel 1982]
Source tissue in Triticum aestivum: cell suspension culture [H๖sel 1982]

References:
[Hösel 1978] Hösel, W.; Surholt, E.; Borgmann, E. Characterization of beta-glucosidase isoenzymes possibly involved in lignification from chick pea (Cicer arietinum L.) cell suspension cultures (1978), Eur. J. Biochem., 84, 487-492.
[H๖sel 1982] H๖sel, W.; Fiedler-Preiss, A.; Borgmann, E. Relationship of coniferin beta-glucosidase to lignification in various plant cell suspension cultures (1982), Plant Cell Tissue Organ Cult., 1, 137-148.
[Marcinowski 1978] Marcinowski, S.; Grisebach, H. Enzymology of lignification. Cell-wall bound beta-glucosidase for coniferin from spruce (Picea abies) seedlings (1978), Eur. J. Biochem., 87, 37-44.
[Leinhos 1994] Leinhos, V.; Udagama-Randeniya, P.V.; Savidge, R.A. Purification of an acidic coniferin-hydrolysing beta-glucosidase from developing xylem of Pinus banksiana (1994), Phytochemistry, 37, 311-315.
[Watt 1998] Watt, D.K.; Ono, H.; Hayashi, K. Agrobacterium tumefaciens beta-glucosidase is also an effective beta-xylosidase, and has a high transglycosylation activity in the presence of alcohols (1998), Biochim. Biophys. Acta, 1385, 78-88.
[Dharmawardhana 1995] Dharmawardhana, D.P.; Ellis, B.E.; Carlson, J.E. A beta-glucosidase from lodgepole pine xylem specific for the lignin precursor coniferin (1995), Plant Physiol., 107, 331-339.
[Escamilla-Trevino 2006] Escamilla-Trevino, L.L.; Chen, W.; Card, M.L.; Shih, M.C.; Cheng, C.L.; Poulton, J.E. Arabidopsis thaliana beta-glucosidases BGLU45 and BGLU46 hydrolyse monolignol glucosides (2006), Phytochemistry, 67, 1651-1660.
[Tsuyama 2015] Tsuyama, T.; Takabe, K. Coniferin beta-glucosidase is ionically bound to cell wall in differentiating xylem of poplar (2015), J. Wood Sci., 61, 438-444 .
[Baiya 2018] Baiya, S.; Mahong, B.; Lee, S.K.; Jeon, J.S.; Ketudat Cairns, J.R. Demonstration of monolignol beta-glucosidase activity of rice Os4BGlu14, Os4BGlu16 and Os4BGlu18 in Arabidopsis thaliana bglu45 mutant (2018), Plant Physiol. Biochem., 127, 223-230 .
[Baiya 2021] Baiya, S.; Pengthaisong, S.; Kitjaruwankul, S.; Ketudat, J. Structural analysis of rice Os4BGlu18 monolignol beta-glucosidase (2021), PLoS ONE, 16, e0241325.